Parp11: innate immunity interactions
Curated in InnateDB. Organism: Mus musculus.

Stat4 interacts with Parp11 (transcriptional regulation; Parp11 dna). chromatin immunoprecipitation array, CD4-positive helper T cell, PMID 19710469